glucosinolate biosynthesis from tryptophan

Source: MetaCyc pathway diagram

Identifier: PWY-601

Processes:
1. trp + O2 + NADPH => N2-hydroxy-L-tryptophan + NADP+ + H2O
   catalysed by: L-tryptophan N-monooxygenase
2. O2 + NADPH + H+ + N2-hydroxy-L-tryptophan => H2O + N2,N2-dihydroxy-L-tryptophan + NADP+
3. N2,N2-dihydroxy-L-tryptophan + H+ => H2O + (E)-(indol-3-yl)acetaldehyde oxime + CO2
4. (E)-(indol-3-yl)acetaldehyde oxime + O2 + a reduced [NADPH-hemoprotein reductase] => an oxidized [NADPH-hemoprotein reductase] + 1-(1H-indol-3-yl)-2-aci-nitroethane + H2O
5. 1-(1H-indol-3-yl)-2-aci-nitroethane + glutathione => (E)-1-(glutathion-S-yl)-N-hydroxy-2-(1H-indol-3-yl)ethan-1-imine + H2O
6. H2O + (E)-1-(glutathion-S-yl)-N-hydroxy-2-(1H-indol-3-yl)ethan-1-imine => glu + (E)-1-(L-cysteinylglycin-S-yl)-N-hydroxy-2-(1H-indol-3-yl)ethan-1-imine
   catalysed by: AT4G30530
7. H2O + (E)-1-(L-cysteinylglycin-S-yl)-N-hydroxy-2-(1H-indol-3-yl)ethan-1-imine => (E)-1-(L-cystein-S-yl)-N-hydroxy-2-(1H-indol-3-yl)ethan-1-imine + gly
8. (E)-1-(L-cystein-S-yl)-N-hydroxy-2-(1H-indol-3-yl)ethan-1-imine + H2O => (E)-2-(1H-indol-3-yl)-1-thioacetohydroximate + ammonium + pyruvate + H+
   catalysed by: AT2G20610
9. (E)-1-(L-cysteinylglycin-S-yl)-N-hydroxy-2-(1H-indol-3-yl)ethan-1-imine + H2O => H+ + L-seryl-glycine + (E)-2-(1H-indol-3-yl)-1-thioacetohydroximate
   catalysed by: AT2G20610
10. UDP-α-D-glucose + (E)-2-(1H-indol-3-yl)-1-thioacetohydroximate => desulfoglucobrassicin + UDP
   catalysed by: UGT74B1
11. PAPS + desulfoglucobrassicin => H+ + glucobrassicin + 3',5'-ADP
   catalysed by: AtST5a
12. O2 + H+ + NADPH + glucobrassicin => H2O + NADP+ + 4-hydroxyglucobrassicin
   catalysed by: glucobrassicin monooxygenase
13. SAM + 4-hydroxyglucobrassicin => H+ + SAH + 4-methoxyglucobrassicin
14. glucobrassicin + H+ + NADPH + O2 => 1-hydroxyglucobrassicin + H2O + NADP+
15. 1-hydroxyglucobrassicin + SAM => neoglucobrassicin + SAH + H+
